Thermodynamics of the reactions of N-acylglucosamine-6-phosphate 2-epimerase (EC 5.1.3.9), NIST TECRDB

N-acetyl-D-glucosamine 6-phosphate(aq) = N-acetyl-D-mannosamine 6-phosphate(aq)
  Ghosh S.; Roseman S.; J. Biol. Chem.; 240 1525 (1965). Method: spectrophotometry and radioactivity. Buffer: Tris maleate (0.018 mol dm-3).
  - K' 0.43, T 310.15 K, pH 7.6, rating C